Reaction: a 1,2-diacyl-sn-glycero-3-phospho-(1D-myo-inositol) (MNXM1364165) + H2O (WATER) = a fatty acid (MNXM1371144) + a 2-acyl-sn-glycero-3-phospho-D-myo-inositol (MNXM1400)
Not balanced or not checked.

The same reaction in each source database:
- Rhea: a 1,2-diacyl-sn-glycero-3-phospho-(1D-myo-inositol) + H2O = a 2-acyl-sn-glycero-3-phospho-D-myo-inositol + a fatty acid + H(+)

Names: phospholipid sn-1 acylhydrolase
EC numbers: 3.1.1.118 (phospholipid sn-1 acylhydrolase)
Source identifiers: Rhea 35263
MetaNetX MNXR167046
